SIP4 regulon
Saccharomyces cerevisiae S288c, YEASTRACT+

Systematic name: YJL089W
Product: Sip4p
Targets: 1024 genes: 110 with DNA binding evidence, 936 with expression evidence, 22 with both
Sign: positive means that the factor raises the gene's expression

EMSA (direct evidence; Zaragoza 2001, PMID 11563983). Strain W303-1A. Condition: In vitro; interaction of protein extracts of cells grown overnight in YP medium containing 2% ethanol with UAS2 (upsteam activating sequence 2) of FBP2. Genes bound (1):
FBP1

Chip-on-chip (direct evidence; Harbison 2004, PMID 15343339). Strain S288c. Condition: YPD medium; mid-log phase. Genes bound (10):
YCR018C-A, MAK32, HIM1, SPS2, PRO3, YGL230C, APC2, DCN1, ROY1, YOL079W

Chip-on-chip (direct evidence; Harbison 2004, PMID 15343339). Strain S288c. Condition: SC medium; mid-log phase. Genes bound (21):
DPL1, ICL1, YER189W, YRF1-2, SFC1, PCK1, UBP11, BAS1, CDA2, IMH1, YLR428C, SEN1, YMR086C-A, PDL32, DCP2, MLS1, DMA2, MDH2, TRM13, RKI1, RPS7A

Chip-on-chip (direct evidence; Workman 2006, PMID 16709784). Strain S288c. Genes bound (8):
MRPL37, SSS1, SPO71, IRC4, EAT1, YGR016W, SWS2, ATO2

ChIP-exo (direct evidence; Holland 2019, PMID 30976803). Strain CEN.PK 113-5D. Condition: Cells were cultivated in chemostats in anaerobic glucose limited medium with a dilution rate of 0.1 h-1 at 30.C. Samples were collected after steady state was achieved for 48-60 h. Genes bound (8):
ICL1, SFC1, PCK1, DCP2, MLS1, MDH2, TRM13, RKI1

ChIP-exo (direct evidence; Holland 2019, PMID 30976803). Strain CEN.PK 113-5D. Condition: Cells were cultivated in chemostats in nitrogen limited medium with a dilution rate of 0.1 h-1 at 30.C. Samples were collected after steady state was achieved for 48-60 h. Genes bound (2):
MDH2, TRM13

EMSA (direct evidence; Vincent 1998, PMID 9843506). Strain S288c. Condition: in vitro. Genes bound (1):
ICL1

Chip-on-chip (direct evidence; Lee 2002, PMID 12399584). Strain S288c. Condition: YPD medium; mid-log phase. Genes bound (54):
REI1, SLM6, MRPL37, YCR018C-A, FEN2, SSS1, PEX7, HMO1, PLP1, ATC1, YSP2, XRS2, GUK1, SRB4, PRO3, ICL1, GUS1, ECM34, YHL042W, DOG2, UBA4, MSH1, OYE2, NUP159, COX5B,
HPM1, YUR1, GZF3, YJR098C, ESL2, PCK1, CDC25, GCV2, MGL2, SPS18, ALF1, DCP2, YAF9, SWS2, ATO2, FPK1, PAU20, YOL075C, DSC2, INP54, YOR019W, LEU9, LCB4, RBL2, TFB2,
LOA1, MDM10, YCL074W, SNR37

ChIP-exo (direct evidence; Holland 2019, PMID 30976803). Strain CEN.PK 113-5D. Condition: Cells were cultivated in chemostats in respiratory glucose limited medium with a dilution rate of 0.1 h-1 at 30.C. Samples were collected after steady state was achieved for 48-60 h. Genes bound (34):
BEM1, ADY2, FEN2, SRF1, NUP84, SCC2, ICL1, AGP3, EPL1, BUD27, ZUO1, TDA3, RPL27A, SFC1, PCK1, KNS1, RNH203, YLR297W, FBP1, CAT2, TRM12, DCP2, MLS1, MDH2, TRM13,
RKI1, CRC1, PRM4, ACS1, FLC2, YAT1, ACH1, REG2, SIP4

ChIP-exo (direct evidence; Holland 2019, PMID 30976803). Strain CEN.PK 113-5D. Condition: Cells were cultivated in chemostats in ethanol limited medium with a dilution rate of 0.1 h-1 at 30.C. Samples were collected after steady state was achieved for 48-60 h. Genes bound (34):
ADY2, FEN2, SRF1, NUP84, SCC2, ICL1, AGP3, EPL1, BUD27, ZUO1, TDA3, RPL27A, SFC1, BAT2, PCK1, KNS1, RNH203, YLR297W, FBP1, CAT2, TRM12, DCP2, MLS1, MDH2, TRM13,
RKI1, CRC1, PRM4, ACS1, FLC2, YAT1, ACH1, REG2, SIP4

 (Roth 2001, PMID 11169757). Strain S288c. Genes regulated, sign not stated (1):
MDH2

lacZ - wt vs TF mutant (indirect evidence; Zaragoza 2001, PMID 11563983). Strain W303-1A. Condition: Cells expressing UAS2-lacZ (upstream activating sequence 2 of FBP1 fused to lacZ) grown in YP medium containing 2% ethanol. Genes negatively regulated (1):
FBP1

RT-PCR - wt vs TF mutant (indirect evidence; Georis 2009, PMID 19104072). Strain FV027. Condition: YNB-glutamine medium treated with rapamycin (0.2 microg/ml) for 30 min. Genes positively regulated (1):
DAL5

RT-PCR - wt vs TF mutant (indirect evidence; Han 2013, PMID 23733183). Strain S288c. Condition: Exponential phase cells in YPD / Wt & Mutant cells at 15.5h after shifting from YPD to YPEtOH. Genes regulated, sign not stated (3):
ICL1, PCK1, FBP1

RT-PCR - wt vs TF mutant (indirect evidence; Gasmi 2014, PMID 25123508). Strain S288c. Condition: 0.2%Glucose+ 2% ethanol. Genes positively regulated (1):
SFC1

lacZ - wt vs TF mutant (indirect evidence; Gasmi 2014, PMID 25123508). Strain S288c. Condition: 0.2%Glucose+ 2% ethanol. Genes positively regulated (1):
PCK1

RT-PCR - wt vs TF mutant (indirect evidence; Gasmi 2014, PMID 25123508). Strain S288c. Condition: 0.2%Glucose+ 2% ethanol. Genes negatively regulated (1):
FBP1

RT-PCR - wt vs TF mutant (indirect evidence; Mehlgarten 2015, PMID 26440109). Strain S288c. Condition: Grown in glucose and shifted to 3% ethanol for two hours. Genes negatively regulated (6):
PGI1, MDH3, PCK1, FBP1, ADH2, MLS1

RT-PCR - wt vs TF mutant (indirect evidence; Mehlgarten 2015, PMID 26440109). Strain S288c. Condition: Grown in glucose and shifted to 3% ethanol for two hours. Genes positively regulated (1):
ACS1

RT-PCR - wt vs. TF mutant (indirect evidence; Dzanaeva 2021, PMID 34170419). Strain CMB.GS010. Condition: YNB medium supplemented with 40 g/L xylose, 30.C, 100 rpm, for 36h. Genes positively regulated (2):
ACO1, FBP1

lacZ - wt vs TF overexpression (indirect evidence; Vincent 1998, PMID 9843506). Strain S288c. Condition: YPD medium; mid-log phase. Genes positively regulated (2):
FBP1, SIP4

Microarray analysis - WT vs TF Deletion (indirect evidence; Reimand 2010, PMID 20385592). Strain BY4741; S288C; R1158. Condition: Standard YPD conditions Dataset ewxtracted from The Longhorn Array Database (LAD). Transcription factor gene deletion. Genes positively regulated (108):
OPY1, CKS1, GPX2, TSC10, HMLALPHA2, RRI1, TRM8, YDL199C, YDL012C, GCV1, KIN1, HMO1, YDR209C, SMB1, EDC2, SWP82, NSA1, LCL3, OCH1, MCY1, RTS3, MRPL9, PUP2, PAU12, YHS7,
YCK1, CRP1, OYE2, RPN10, SET5, DSN1, IRC9, IME1, BAT2, YRA2, ADD66, MET14, VPS51, RPC37, MLO50, ARP6, ICT1, YPT6, SEC72, NIT3, REH1, LSM3, MRPL4, GIM5, RPS1B,
YMR027W, CCS1, RIM11, SIP5, FPY1, VTI1, CLN1, ROT1, RNA1, TDA1, YMR294W-A, GSR1, PRE5, YMR321C, ATP11, RFA2, STB1, MSB3, PCL1, YNL266W, PDR17, IGO1, DMA2, MIC27, RPS7B,
RPC34, RCF2, ARC35, RSM19, SKM1, MDY2, WHI2, IRC23, ETT1, CDC21, UFE1, PNO1, ISU2, WTM2, FRT1, YOR331C, MSC6, SAM4, PRM4, TFB2, RGL1, VPS28, SWI1, CMR3, TAZ1,
GCV3, ADE1, KIN3, SHP1, YBL028C, ETR1, MRX18, TIP1

Microarray analysis - WT vs TF Deletion (indirect evidence; Reimand 2010, PMID 20385592). Strain BY4741; S288C; R1158. Condition: Standard YPD conditions Dataset ewxtracted from The Longhorn Array Database (LAD). Transcription factor gene deletion. Genes negatively regulated (33):
IRA1, SRB7, PET117, PYC1, YGR151C, AZR1, YJR157W, DRE2, FRE8, DCN1, RRN5, YLR297W, MDM30, SKI2, ZDS2, PML39, YAP1, SPO20, MSS1, RCH1, ARG80, NDE1, DNF3, TRF5, AQR1,
YNR066C, PFK27, SDD3, YPL216W, YPL077C, GDH3, NET1, YFL013W-A

RNA-seq analysis - WT vs TF Deletion (indirect evidence; PMID 37643155). Strain MEP. Condition: YPD,log: Cells were grown in YP + 2% glucose (YPD) at 30°C, 200 rpm and harvested at log phase as a young control. Genes positively regulated (199):
PHO5, PBY1, GRS1, MAK5, CNS1, PYC2, PDB1, ARO4, KRR1, CDC10, ACL1, TRM8, UFD2, DHH1, NOP14, CCT4, LHP1, SIR2, NAT1, ARO3, KRS1, RLI1, ARX1, GIR2, HOM2,
SUP35, RVB1, YDR274C, SUR2, YDR341C, YDR344C, HXT3, SVF1, ESF1, EFT2, UBA2, RRP17, RMT2, SAM2, AFG1, NUG1, GCD11, MIG3, ARB1, SAH1, TPA1, ALD5, UTP7, DOT6, TRP2,
MET6, MYG1, GCN20, HXK2, PRP43, NSA1, RNA15, LEU1, VAS1, ASK10, NOP7, ENP2, ERG1, ATF2, SKI6, SDA1, MES1, BIO2, GOS1, PRS3, ERG11, YHR020W, GAR1, HXT5, GEP4,
YPT35, FUR1, CRP1, SOL3, NMD3, GND1, SUC2, PCL7, YVH1, MGA2, ACO2, URA2, PET130, CCT3, MPP10, ILV3, NPA3, CPA2, URA1, PHD1, MAK11, HCS1, URB1, VPS1, FOX2,
MIC60, TIF1, HBS1, MMP1, ZRT2, DPH5, CBF5, SAM1, PWP1, NOP56, YEF3, SEC22, MET17, YLR363W-A, IKI3, BER1, URA4, FPR4, URA5, SML1, ECM16, RRB1, TIF34, NUP53, RRP5,
YHM2, TRM732, RSN1, NGL2, NIP1, MCK1, SEC21, RPA49, URE2, SRP1, NOP13, RIA1, KRE33, DBP2, TCB2, SFB2, YNL040W, YNL018C, RPC34, MVD1, LYS9, NOP8, RIB4, MDH2, IZH4,
WRS1, GPD2, ARG1, SPE2, PEX15, IZH2, RAT1, ETT1, CKA2, RET1, NPT1, RPB8, PUS7, ALA1, RPA43, PRT1, GDH1, DIM1, SRP68, SUI3, BMS1, DAP1, GLR1, ELP3, RRP12,
TIF6, HTS1, TIF5, TKL1, RPC40, TIF3, TPD3, PHO11, PRS4, FUI1, URA7, NCL1, UBP14, TRM7, DPB11, SIP4, RTT101, YDR316W-B, YDR365W-B, YDR365W-A, DPI8, YDR261C-D, YLR412C-A, YPR158W-B

RNA-seq analysis - WT vs TF Deletion (indirect evidence; PMID 37643155). Strain MEP. Condition: YPD,48h: Cells were grown in YP + 2% glucose (YPD) at 30°C, 200 rpm and mother cells were harvested 48h after estradiol addition (added at 2h post-inoculation). Genes negatively regulated (147):
OPY1, SWD3, PAU24, VBA3, RDS1, MPH2, OST4, DTD1, RPL41A, DLD1, RPL41B, TCP1, CCC2, FRQ1, RPP2B, SAM2, FIT1, SIT1, BUD16, URA3, TIR1, RRT13, RNR1, COS12, RMD9,
YGL088W, YGR035C, RNR4, YGR201C, ARN2, ARN1, YHR054C, TIR3, GTT1, INO1, CCT5, SOD1, YJR124C, YJR128W, DAN1, SOR1, YSR3, JLP1, CDC45, REX3, CKI1, TIS11, ASP3-1, ASP3-2, YLR162W,
FRE1, CPR6, HSP60, RPS28B, MET17, ACO1, SGD1, YML083C, HUG1, ALG11, YOL162W, ENB1, FRE7, ARG8, ESC8, TIR4, AUS1, PDR5, GET4, RPS28A, RPS30B, ENV9, RPS12, FIT2, FIT3,
PRM3, MSD1, RPS6A, PDH1, RPS23B, AI1, AI2, AI3, AI4, AI5_ALPHA, SNR80, SNR82, SNR83, SNR86, ATP6, COB, BI3, BI4, COX2, COX3, YBR032W, RFC5, NFT1, YKR104W, SNR19,
RDN18-2, RDN25-2, SNR17B, SNR17A, SNR11, RDN58-2, LSO1, YLR156C-A, RDN37-2, TAR1, YLR154C-G, RRT15, YLR264C-A, SNR189, NME1, YML045W, SNR10, SNR191, LSR1, SNR128, MNC1, 15S_RRNa, SNR3, SNR30, SNR31,
SNR32, SNR34, SNR35, SNR37, SNR4, SNR42, SNR45, SNR46, SNR5, SNR63, SNR7-L, SNR7-S, SNR8, YJR029W, YMR051C, RPM1, RPR1, RUF20, RDN58-1, RDN5-3, RDN18-1, RDN25-1

RNA-seq analysis - WT vs TF Deletion (indirect evidence; PMID 37643155). Strain MEP. Condition: YPD,log: Cells were grown in YP + 2% glucose (YPD) at 30°C, 200 rpm and harvested at log phase as a young control. Genes negatively regulated (204):
AGP2, ATG42, DAD3, GPX2, MRPL37, RIM1, MGT1, ARF1, RPL41A, INH1, ARF2, RPL35B, YDL085C-A, RPL31A, CBS1, RAD59, ERP3, MCD1, RSM10, RPC11, DOS2, TFB5, SSS1, MRPL7, PHM6,
CNL1, SEM1, ATP17, ARO10, RPS17B, PLM2, EMI1, YRF1-1, DSF1, CYC7, URA3, TIM9, SBH2, RNR1, RPS24A, YOS1, RPL23B, LSM5, FMP32, RPL22B, GAT1, SEC4, RPL29, COS12, TAD1,
COX4, RPL9A, VPS73, RPL28, MNP1, RPL30, MSP1, VOA1, RPS23A, PHB1, GTO1, CHO2, QCR9, TRX2, RSM27, TOS2, BNS1, NAS6, EFG1, YOR1, YRF1-3, TIM10, RPL27A, PAN5, SPL2,
ARO9, RTT107, CSS1, BNR1, RPL40A, AXL2, COX5B, APQ12, OPT1, RPL39, SWE1, PFD1, RFA3, CPS1, RPS21B, MRPL49, SYS1, SSC1, CYC1, TMH11, STE18, RPL43B, ILM1, TIM8, YKT6,
CMC1, APE1, HSL1, YNK1, TMA19, MDM35, SFT1, PRY2, RPS21A, MRPL20, RPL40B, YLL067C, YLL066C, EMC6, COX17, COX12, RPL10, RPS31, CRR1, FRE1, TMA7, RSO55, CTS1, MRPL15, RPL38,
ATG33, RPS22B, SEC61, RPN13, YRF1-5, YML133C, ERV41, SPC2, RCF1, AIM34, SDD2, YTA12, YMR090W, SAS2, RPS16A, AIM36, MRPS8, RPS10B, GAD1, TOS6, PCL1, WSC2, SUI1, YNL134C, NRK1,
TPM1, RPL9B, GPI15, HUB1, HPF1, FRE7, DCP1, MHF1, RRT8, CSI2, HSP10, CYT1, CDC21, OST2, PFY1, SPP2, GSP2, TUF1, AIM41, NAT5, RPN8, RPL20B, RPS12, YRF1-7, CIN2,
HSP82, SVS1, RPS6A, ATP4, CAM1, MRPS16, RET3, LTP1, MRPL51, CTR1, RPS23B, MRP2, FUN26, SEN34, YAT1, YBL081W, ECM15, YBR013C, TSC3, YBR062C, BAP2, ALG14, TLC1, YLR342W-A, COA2,
SNR68, YLR410W-B, RUF20, YPR170W-B

RNA-seq analysis - WT vs TF Deletion (indirect evidence; PMID 37643155). Strain MEP. Condition: YPD,48h: Cells were grown in YP + 2% glucose (YPD) at 30°C, 200 rpm and mother cells were harvested 48h after estradiol addition (added at 2h post-inoculation). Genes positively regulated (294):
YSY6, UMP1, NGR1, YCL042W, RNQ1, AGP1, SRD1, PMP1, ELO2, BUD5, MATALPHA2, HMRA1, ASF2, RBS1, PCL9, UGX2, ENT1, DHH1, STF1, PCL2, BUG1, YDL085C-A, RXT3, COX9, UBC9,
STP4, PRM7, MED2, SOK1, NRG1, PST1, SED1, TVP15, TAF12, SWI5, NBP2, CWC15, STB3, VPS64, HTB1, TRS23, GIC2, PEX3, PAL1, EAF1, RGA2, DFM1, CAD1, VPS52, VPS60,
IZH1, RBA50, QCR7, AFG1, MIT1, SBH2, EDC2, ERG28, ACA1, HMF1, MOT2, YER079W, DOT6, LSM4, SHO1, FMP10, SWP82, YFL012W, YFR012W-A, PHO4, CDC26, EMC4, OST5, EDC1, CLG1,
COX13, COX4, YGL138C, YGL108C, HSF1, SGF73, SDS23, ERV14, MIG1, PGD1, JAC1, MSB2, SCM4, PRP31, SHY1, MEP1, RTS3, QCR9, CRH1, YAP1802, TNA1, GOS1, RPS20, QCR10, CUP1-2,
PAL2, KIC1, COX23, FUR1, DSE2, SPO12, YAP1801, MPC2, SKN7, BAT1, RRD1, VHS2, RRT14, POG1, MOB1, SLM1, XBP1, VHR1, PCL7, CAP2, YIA6, SGN1, IST3, YJL225C, VTH2,
RCY1, SNA3, URA2, PHS1, LSM8, EAF6, ACF4, IME1, SFC1, URA1, EAP1, MIA40, MTR2, LOT5, SRP21, DEF1, ASK1, PHD1, IXR1, MAE1, MIC60, DAL80, MSA2, PCK1, POM34,
NFG1, FYV7, PUT1, ENT2, YLR278C, ATP14, JIP3, ORM2, COX8, URA4, DIF1, NDI1, YML119W, COG8, YML053C, YML6, PSP2, MIX17, MSN2, SUB1, MCM1, MOT3, NCW1, GAT2, MSS11,
DDR48, YMR181C, ROT1, MRPL44, YHM2, GFD1, COX7, PRP24, MRPL33, GLC8, EGT2, KRE1, DAL82, RHO5, TDA7, SKO1, EAF7, FYV6, MRP35, MLS1, MKS1, MLF3, FKH2, AQR1, YNL058C,
YNL046W, YNL034W, HHT2, YNL019C, YNL018C, PUB1, TIM23, AGA1, BRE5, HXT11, RIB4, RRP40, MDH2, TOS7, SLG1, TOM6, MSA1, TGL5, WHI5, VAM3, AZF1, AIM41, SRL1, HRK1, CPA1,
SCD5, TYE7, NDD1, ATP15, HRR25, NAB3, FRK1, RLM1, RGL1, LGE1, DIG1, SVL3, PHO85, SKS1, SWI1, HAA1, ATP20, GLN1, YPR053C, ROX1, TKL1, TMH18, CLB2, PIN3, CSA1,
ATG13, CCR4, ROX3, BOI1, YBL081W, PIN4, FUI1, YBL029C-A, UBC4, TEC1, YBR085C-A, SIP4, YCL019W, TYC1, YDR098C-B, YDR098C-A, YDR261C-C, YDR316W-A, YDR524C-B, YER138C, YGR027W-B, YHR007C-A, DPI8, YLR157C-B, HSK3,
YLR154C-H, YLR157C-A, YLR227W-B, YLR227W-A, DPA10, YMR030W-A, YOL103W-B, COA2, SPO24, YGR161W-A, YGR161W-B, YLR410W-B, RDN5-1, MIN7, CMI8, RDN5-2, RDN5-4, RDN5-5, YHR054C-B
